A KEGG ortholog group

## Pathways
  SNARE interactions in vesicular transport (map04130)

## Functional classification
  KEGG Orthology (KO) > Brite Hierarchies > Protein families: genetic information processing > Membrane trafficking
  Membrane trafficking > SNARE > SNAP-25[C] (Qc) > this ortholog

This ortholog is syntaxin 8.
KEGG ortholog K08501
Symbol: STX8

## Genes in model organisms
  Homo sapiens (human): STX8
  Mus musculus (house mouse): Stx8
  Drosophila melanogaster (fruit fly): Syx8
  Saccharomyces cerevisiae (budding yeast): SYN8
  Rattus norvegicus (rat): Stx8
  Danio rerio (zebrafish): stx8
  Schizosaccharomyces pombe (fission yeast): fsv1

## References
  Thoreau V et al. Molecular cloning, expression analysis, and chromosomal localization of human syntaxin 8 (STX8). Biochem Biophys Res Commun 257:577-83 (1999) PMID:10198254
